Relations of Homo sapiens TEKT3 in Comparative Toxicogenomics Database, through Pathway Commons
This database curates links between chemicals and genes. Its gene-to-gene pairs are inferred by rule, often only because both genes are linked to the same chemical, so the cited papers may not show a direct effect.

TEKT3 is affected by Aflatoxin B2 alpha [PMID 30157460]; CGP 52608 [PMID 28238834]; acrylamide [PMID 32763439]; benzo[a]pyrene [PMID 22316170, 27901495]; bisphenol A [PMID 27685785]; cadmium atom [PMID 35301059]; silicon dioxide [PMID 23806026]; testosterone [PMID 33359661]; tris(2-butoxyethyl) phosphate [PMID 29024780].
TEKT3 is in a complex with RORA.